RALGPS2 (Homo sapiens): relations recorded in Comparative Toxicogenomics Database

RALGPS2 is affected by (-)-epigallocatechin 3-gallate [PMID 22079256]; 17beta-estradiol [PMID 19167446]; 2-palmitoylglycerol [PMID 37199045]; FR900359 [PMID 37730182]; Lactic Acid [PMID 30851411]; aflatoxin B1 [PMID 27153756]; aristolochic acid A [PMID 33212167]; benzo[a]pyrene [PMID 27901495]; benzo[a]pyrene diol epoxide I [PMID 19150397]; bisphenol A [PMID 31601247, 33376534]; cadmium atom [PMID 23369406]; caffeine [PMID 35688186]; calcitriol [PMID 16002434]; chromium(6+) [PMID 30690063]; cisplatin [PMID 27392435]; cobalt dichloride [PMID 19320972]; copper(II) sulfate [PMID 19549813]; coumarin [PMID 35688186]; cyclosporin A [PMID 27989131]; dicrotophos [PMID 28302478]; folic acid [PMID 21867686]; methotrexate [PMID 17400583]; nickel atom [PMID 25583101]; potassium chromate [PMID 22079256, 22714537]; sodium arsenite [PMID 28595984, 34032870].
RALGPS2 is affected by trichostatin A [PMID 24935251]; urethane [PMID 28818685]; valproic acid [PMID 19101580, 23179753, 25979313, 29154799]; vorinostat [PMID 27188386].